para-aminobenzoate synthetase / 4-amino-4-deoxychorismate lyase
KEGG ortholog K03342
Symbol: pabBC
EC: 2.6.1.85, 4.1.3.38

Reactions catalysed
Chorismate + L-Glutamine <=> 4-Amino-4-deoxychorismate + L-Glutamate (R01716)
4-Amino-4-deoxychorismate <=> 4-Aminobenzoate + Pyruvate (R05553)

Pathways
Folate biosynthesis (map00790)
Biosynthesis of cofactors (map01240)

Functional classification
KEGG Orthology (KO) > Brite Hierarchies > Protein families: metabolism > Amino acid related enzymes
Enzymes > 2. Transferases > 2.6  Transferring nitrogenous groups > 2.6.1  Transaminases > 2.6.1.85  aminodeoxychorismate synthase
Enzymes > 4. Lyases > 4.1  Carbon-carbon lyases > 4.1.3  Oxo-acid-lyases > 4.1.3.38  aminodeoxychorismate lyase
Amino acid related enzymes > Aminotransferase (transaminase) > Class IV

Cross-references
COG: COG0147 COG0115
GO: 0046820 0008696

References
Wegkamp A et al. Characterization of the role of para-aminobenzoic acid biosynthesis in folate production by Lactococcus lactis. Appl Environ Microbiol 73:2673-81 (2007) doi:10.1128/AEM.02174-06
